Organism: Staphylococcus aureus (strain JH1)

Sub-pathway: 1,4-dihydroxy-2-naphthoate from chorismate
Step 2 of 7: 2-succinyl-5-enolpyruvyl-6-hydroxy-3-cyclohexene-1-carboxylate synthase, gene menD (SaurJH1_1125), UniProt A6U0L1, EC 2.2.1.9
  isochorismate + 2-oxoglutarate + H(+) = 5-enolpyruvoyl-6-hydroxy-2-succinyl-cyclohex-3-ene-1-carboxylate + CO2 [RHEA:25593]
  Cofactors: Mg(2+), Mn(2+), thiamine diphosphate
  Function: Catalyzes the thiamine diphosphate-dependent decarboxylation of 2-oxoglutarate and the subsequent addition of the resulting succinic semialdehyde-thiamine pyrophosphate anion to isochorismate to yield 2-succinyl-5-enolpyruvyl-6-hydroxy-3-cyclohexene-1-carboxylate (SEPHCHC).
  Evidence for the pathway: by sequence model
Step 5 of 7: 2-succinylbenzoate--CoA ligase, gene menE (SaurJH1_1883), UniProt A6U2Q7, EC 6.2.1.26
  2-succinylbenzoate + ATP + CoA = 2-succinylbenzoyl-CoA + AMP + diphosphate [RHEA:17009]
  Function: Converts 2-succinylbenzoate (OSB) to 2-succinylbenzoyl-CoA (OSB-CoA).
  Evidence for the pathway: by sequence model

Pathway: 1,4-dihydroxy-2-naphthoate biosynthesis (quinol/quinone metabolism) in Staphylococcus aureus (strain JH1).
